Pathway figure: Promotion mechanisms of microecologics on sports performance
Paper: The Improvement and Related Mechanism of Microecologics on the Sports Performance and Post-Exercise Recovery of Athletes: A Narrative Review. Keer Yang, et al. Nutrients. 2024 Jun;16(11). PMC11174581, F1
Candidate Homo sapiens genes, from OCR of the figure and alias matching: CORT, WNT10B, TGFA, UCP1, SIRT1

Caption: Promotion mechanisms of microecologics on sports performance. GABAB: gamma-aminobutyric acid (GABA) is the main inhibitory neurotransmitter of the CNS, GABAB is a receptor in the constituent GABA structure; CORT: corticosterone, excessive corticosterone levels reflect the appearance of anxiety symptoms; 5-HT6: Human 5-hydroxytryptamine receptor 6 belongs to the human serotonin receptor family and plays an important role in regulating emotion and cognition; AMPK/Sirt1/PGC-1α is an important signaling pathway that activates mitochondrial activity; GLUT4: glucose transporters type 4 is important in skeletal muscle glucose uptake for muscle contraction; pp-1: is glycogen synthesis-related genes, promoting glycogen synthesis in the body; UCP1: uncoupling protein 1, adjust heat production in human brown fat to avoid low metabolism or hypothermia; ROS, NO, CK can serve as a physiological indicator of the degree of oxidative stress in vivo or vitro; Keap1/Nrf2: It is closely associated with anti-oxidation, and it reduce the harm of oxidation products to the body by reducing TGF-α expression and malondialdehyde (MDA) production. The blue straight arrow represents a rise or fall in expression
